MNXR196800: reaction in the MetaNetX namespace

Reaction: D-fructose (MNXM1363862) = beta-D-fructose (MNXM1364098)
Mass and charge balanced.
Compounds:
- D-fructose (MNXM1363862; chebi:37721), C6H12O6, charge 0, SMILES OC[C@H]1OC(O)(CO)[C@@H](O)[C@@H]1O
- beta-D-fructose (MNXM1364098; chebi:28645), C6H12O6, charge 0, SMILES OC[C@H]1O[C@](O)(CO)[C@@H](O)[C@@H]1O

The same reaction in each source database:
- ModelSEED rxn47175: C10906 = beta-D-Fructose
